Epithelial cancer cell inflammatory response
Metformin: a case of divide and conquer. Dimitrios Anastasiou. Breast Cancer Res. 2013;15(2):306-306. PMC3672665, F1

Epithelial cancer cell inflammatory response. Treatment of cells expressing ER-Src with tamoxifen (see text) activates Src and elicits a transcriptional response, mediated by the transcription factor NF-κB, to drive the expression of Lin28, a miRNA binding protein. Lin28 binds to and attenuates the function of let-7 miRNAs, which normally control, among others, the translation of the cytokine IL-6. IL-6 is a potent activator of NF-κB, thereby providing a positive feedback that further amplifies the pathway []. In parallel, IL-6 activates another transcription factor, signal transducer and activator of transcription 3 (STAT3), to promote the expression of miR-21 and miR-181b-1, which inhibit the translation of the tumor suppressors PTEN and CYLD, respectively, further enhancing NF-κB activity []. Because NF-κB, STAT3 and IL-6 are also players in bona fide inflammatory responses elicited by immune cells, this signaling cascade is known as the inflammatory response or inflammatory feedback loop, alluding to the self-amplifying nature of the pathway.

Candidate Homo sapiens genes, from OCR of the figure and alias matching: STAT3, CYLD, PTEN
